# BHC110 complex

Organism: Homo sapiens

## Subunits
Lysine-specific histone demethylase 1A (KDM1A, UniProt O60341), EC 1.-.-.-. Histone demethylase that demethylates both 'Lys-4' (H3K4me) and 'Lys-9' (H3K9me) of histone H3, thereby acting as a coactivator or a corepressor, depending on the context. Acts by oxidizing the substrate by FAD to generate the corresponding imine that is subsequently hydrolyzed. Acts as a corepressor by mediating demethylation of H3K4me, a specific tag for epigenetic transcriptional activation. Demethylates both mono- (H3K4me1) and di-methylated (H3K4me2) H3K4me. May play a role in the repression of neuronal genes. Alone, it is unable to demethylate H3K4me on nucleosomes and requires the presence of RCOR1/CoREST to achieve such activity. Also acts as a coactivator of androgen receptor (ANDR)-dependent transcription, by being recruited to ANDR target genes and mediating demethylation of H3K9me, a specific tag for epigenetic transcriptional repression. The presence of PRKCB in ANDR-containing complexes, which mediates phosphorylation of 'Thr- 6' of histone H3 (H3T6ph), a specific tag that prevents demethylation H3K4me, prevents H3K4me demethylase activity of KDM1A. Demethylates di-methylated 'Lys-370' of p53/TP53 which prevents interaction of p53/TP53 with TP53BP1 and represses p53/TP53-mediated transcriptional activation. Demethylates and stabilizes the DNA methylase DNMT1. Required for gastrulation during embryogenesis
Genetic suppressor element 1 (GSE1, UniProt Q14687)
Histone deacetylase 1 (HDAC1, UniProt Q13547), EC 3.5.1.98. Responsible for the deacetylation of lysine residues on the N-terminal part of the core histones (H2A, H2B, H3 and H4). Histone deacetylation gives a tag for epigenetic repression and plays an important role in transcriptional regulation, cell cycle progression and developmental events. Histone deacetylases act via the formation of large multiprotein complexes. Deacetylates SP proteins, SP1 and SP3, and regulates their function. Component of the BRG1-RB1-HDAC1 complex, which negatively regulates the CREST-mediated transcription in resting neurons. Upon calcium stimulation, HDAC1 is released from the complex and CREBBP is recruited, which facilitates transcriptional activation. Deacetylates TSHZ3 and regulates its transcriptional repressor activity. Deacetylates 'Lys-310' in RELA and thereby inhibits the transcriptional activity of NF-kappa-B. Deacetylates NR1D2 and abrogates the effect of KAT5-mediated relieving of NR1D2 transcription repression activity. Component of a RCOR/GFI/KDM1A/HDAC complex that suppresses, via histone deacetylase (HDAC) recruitment, a number of genes implicated in multilineage blood cell development. Involved in CIART-mediated transcriptional repression of the circadian transcriptional activator: CLOCK-ARNTL/BMAL1 heterodimer. Required for the transcriptional repression of circadian target genes, such as PER1, mediated by the large PER complex or CRY1 through histone deacetylation.
Histone deacetylase 2 (HDAC2, UniProt Q92769), EC 3.5.1.98. Forms transcriptional repressor complexes by associating with MAD, SIN3, YY1 and N-COR. Interacts in the late S-phase of DNA-replication with DNMT1 in the other transcriptional repressor complex composed of DNMT1, DMAP1, PCNA, CAF1. Deacetylates TSHZ3 and regulates its transcriptional repressor activity
SWI/SNF-related matrix-associated actin-dependent regulator of chromatin subfamily E member 1-related (HMG20B, UniProt Q9P0W2). Required for correct progression through G2 phase of the cell cycle and entry into mitosis. Required for RCOR1/CoREST mediated repression of neuronal specific gene promoters.
PHD finger protein 21A (PHF21A, UniProt Q96BD5). Component of the BHC complex, a corepressor complex that represses transcription of neuron-specific genes in non-neuronal cells. The BHC complex is recruited at RE1/NRSE sites by REST and acts by deacetylating and demethylating specific sites on histones, thereby acting as a chromatin modifier. In the BHC complex, it may act as a scaffold. Inhibits KDM1A-mediated demethylation of 'Lys-4' of histone H3 in vitro, suggesting a role in demethylation regulation.
REST corepressor 1 (RCOR1, UniProt Q9UKL0). Essential component of the BHC complex, a corepressor complex that represses transcription of neuron-specific genes in non-neuronal cells. The BHC complex is recruited at RE1/NRSE sites by REST and acts by deacetylating and demethylating specific sites on histones, thereby acting as a chromatin modifier. In the BHC complex, it serves as a molecular beacon for the recruitment of molecular machinery, including MeCP2 and SUV39H1, that imposes silencing across a chromosomal interval. Plays a central role in demethylation of Lys-4 of histone H3 by promoting demethylase activity of KDM1A on core histones and nucleosomal substrates. It also protects KDM1A from the proteasome. Component of a RCOR/GFI/KDM1A/HDAC complex that suppresses, via histone deacetylase (HDAC) recruitment, a number of genes implicated in multilineage blood cell development and controls hematopoietic differentiation.
Zinc finger MYM-type protein 2 (ZMYM2, UniProt Q9UBW7). May function as a transcription factor.
Zinc finger protein 217 (ZNF217, UniProt O75362). Binds to the promoters of target genes and functions as repressor. Promotes cell proliferation and antagonizes cell death. Promotes phosphorylation of AKT1 at 'Ser-473'.
Zinc finger protein 516 (ZNF516, UniProt Q92618). Transcriptional regulator that binds to the promoter and activates the transcription of genes promoting brown adipose tissue (BAT) differentiation. Among brown adipose tissue-specific genes, binds the proximal region of the promoter of the UCP1 gene to activate its transcription and thereby regulate thermogenesis (By similarity). May also play a role in the cellular response to replication stress (PubMed:23446422).